SEED subsystem: YjeE

Variant codes:
+1 - YjeE is present
+2 - YjeF is present
+4 - YeaZ is present

ATPase YjeE, predicted to have essential role in cell wall biosynthesis

A protein of unkown function.
Present in nearly all Bacteria, but not in Archae or Eucarya
Present in many members of Mycoplasmales and Anaplasma; perhaps we should rethink the cell wall biosynthesis designation.
It is essentical in E. coli.
Includes a Walker A box and B box.
Binds ADP at about 8 micromolar
Residues involved in ADP/ATP binding are essential.
Very poor ATPase (1 per hour)


COG3178: Predicted phosphotransferase related to Ser/Thr protein kinases
fused with YjeE in some alpha Proteobacteria (but never clustered elsewhere!)


YjeF protein
Function unknown.
Often called sugar phosphatase.
Often clustered with YjeE, but also present in most Archaea
Often present in a truncated (C-terminal 1/2) form.

Inactive homolog of metal-dependent proteases, putative molecular chaperone
YeaZ
Often clusterer with YjeE and/or YjeF

###############################
LITERATURE